Polyprenyl Diphosphate Biosynthesis

Functional roles, each with the reactions it catalyses.

(2E,6E)-farnesyl diphosphate synthase (EC 2.5.1.10)
  rxn01213: Isopentenyldiphosphate + DMAPP => PPi + Geranyldiphosphate
  rxn01466: Isopentenyldiphosphate + Geranyldiphosphate => PPi + Farnesyldiphosphate
Geranylgeranyl diphosphate synthase (EC 2.5.1.29)
  rxn01213: Isopentenyldiphosphate + DMAPP => PPi + Geranyldiphosphate
  rxn01466: Isopentenyldiphosphate + Geranyldiphosphate => PPi + Farnesyldiphosphate
  rxn01486: Isopentenyldiphosphate + Farnesyldiphosphate => PPi + Geranylgeranyl diphosphate
Octaprenyl diphosphate synthase (EC 2.5.1.90)
  rxn01213: Isopentenyldiphosphate + DMAPP => PPi + Geranyldiphosphate
  rxn01466: Isopentenyldiphosphate + Geranyldiphosphate => PPi + Farnesyldiphosphate
  rxn01486: Isopentenyldiphosphate + Farnesyldiphosphate => PPi + Geranylgeranyl diphosphate
  rxn03891: Isopentenyldiphosphate + all-trans-Hexaprenyl diphosphate => PPi + all-trans-Heptaprenyl diphosphate
  rxn03892: Isopentenyldiphosphate + pendp => PPi + all-trans-Hexaprenyl diphosphate
  rxn05287: Isopentenyldiphosphate + Geranylgeranyl diphosphate => PPi + pendp
  rxn12008: Isopentenyldiphosphate + all-trans-Heptaprenyl diphosphate => PPi + Farnesylfarnesylgeraniol
Solanesyl diphosphate synthase (EC 2.5.1.11)
  rxn01466: Isopentenyldiphosphate + Geranyldiphosphate => PPi + Farnesyldiphosphate
  rxn01486: Isopentenyldiphosphate + Farnesyldiphosphate => PPi + Geranylgeranyl diphosphate
  rxn03891: Isopentenyldiphosphate + all-trans-Hexaprenyl diphosphate => PPi + all-trans-Heptaprenyl diphosphate
  rxn03892: Isopentenyldiphosphate + pendp => PPi + all-trans-Hexaprenyl diphosphate
  rxn05028: Isopentenyldiphosphate + Farnesylfarnesylgeraniol => PPi + Solanesyl diphosphate
  rxn05287: Isopentenyldiphosphate + Geranylgeranyl diphosphate => PPi + pendp
  rxn12008: Isopentenyldiphosphate + all-trans-Heptaprenyl diphosphate => PPi + Farnesylfarnesylgeraniol
Heptaprenyl diphosphate synthase component I (EC 2.5.1.30)
  rxn01486: Isopentenyldiphosphate + Farnesyldiphosphate => PPi + Geranylgeranyl diphosphate
  rxn03891: Isopentenyldiphosphate + all-trans-Hexaprenyl diphosphate => PPi + all-trans-Heptaprenyl diphosphate
  rxn03892: Isopentenyldiphosphate + pendp => PPi + all-trans-Hexaprenyl diphosphate
  rxn05287: Isopentenyldiphosphate + Geranylgeranyl diphosphate => PPi + pendp
Heptaprenyl diphosphate synthase component II (EC 2.5.1.30)
  rxn01486: Isopentenyldiphosphate + Farnesyldiphosphate => PPi + Geranylgeranyl diphosphate
  rxn03891: Isopentenyldiphosphate + all-trans-Hexaprenyl diphosphate => PPi + all-trans-Heptaprenyl diphosphate
  rxn03892: Isopentenyldiphosphate + pendp => PPi + all-trans-Hexaprenyl diphosphate
  rxn05287: Isopentenyldiphosphate + Geranylgeranyl diphosphate => PPi + pendp
Undecaprenyl diphosphate synthase (EC 2.5.1.31)
  rxn03843: Isopentenyldiphosphate + Farnesyldiphosphate => PPi + trans,trans,cis-Geranylgeranyl diphosphate
  rxn09345: 8 Isopentenyldiphosphate + Farnesyldiphosphate => 8 PPi + Bactoprenyl diphosphate
Dehydrosqualene desaturase (EC 1.14.99.-) (Diapophytoene desaturase) (4,4'-diapophytoene desaturase)
  rxn07468: Dehydrosqualene => 6 H+ + 4,4'-Diaponeurosporene
Dehydrosqualene synthase (EC 2.5.1.-)
  rxn11684: 2 Farnesyldiphosphate => 2 PPi + Dehydrosqualene

Class: Fatty Acids, Lipids, and Isoprenoids > Isoprenoids